Blocking TGFB Signaling Pathway Preserves Mitochondrial Proteostasis and Reduces Early Activation of PDGFRB+ Pericytes in Aristolochic Acid Induced Acute Kidney Injury in Wistar Male Rats
Blocking TGF-β Signaling Pathway Preserves Mitochondrial Proteostasis and Reduces Early Activation of PDGFRβ+ Pericytes in Aristolochic Acid Induced Acute Kidney Injury in Wistar Male Rats. Agnieszka A. Pozdzik, et al. PLoS One. 2016;11(7):e0157288. PMC4933370, Fig 11

. Proposed mechanism of transforming growth factor beta (TGFβ) involvement in early activation of PDGFRβ+ pericytes in aristolochic acid induced acute kidney injury in Wistar male rats.

Automatic matches of the figure's words to Mus musculus gene names (unchecked): Och, rh, Pdgfrb
